MNXR148757: 3-beta-D-galactosyl-1,2-diacylglycerol:mono-beta-D-galactosylglycerol acyltransferase

Reaction: 1,2-diacyl-3-(6-O-acyl-beta-D-galactosyl)-sn-glycerol + a 2-acyl-3-O-(beta-D-galactosyl)-sn-glycerol = 2 1,2-Diacyl-3-beta-D-galactosyl-sn-glycerol
Not balanced or not checked.
EC numbers: 2.3.1.134 (galactolipid O-acyltransferase)

The same reaction in each source database:
- KEGG R04474 (3-beta-D-galactosyl-1,2-diacylglycerol:mono-beta-D-galactosylglycerol acyltransferase): 2 1,2-Diacyl-3-beta-D-galactosyl-sn-glycerol <=> 2-Acyl-3-O-(beta-D-galactosyl)-sn-glycerol + Acyl1-monogalactosyl-diacylglycerol
